Reaction: Extracellular lipopolysaccharide group O:51 with a short O antigen polysaccharide + undecaprenyl diphosphate = Periplasmic O antigen group O:51 polysaccharide with a short chain length (15 repeat units) + Core oligosaccharide lipid A
Not balanced or not checked.
Compounds:
- Extracellular lipopolysaccharide group O:51 with a short O antigen polysaccharide (MNXM1092154; biggM:LPS51_ST)
- undecaprenyl diphosphate (MNXM1364680; chebi:53042), C55H92O7P2, charge 0, SMILES CC(C)=CCCC(C)=CCCC(C)=CCCC(C)=CCCC(C)=CCCC(C)=CCCC(C)=CCCC(C)=CCCC(C)=CCCC(C)=CCCC(C)=CCOP(=O)(O)OP(=O)(O)O
- Periplasmic O antigen group O:51 polysaccharide with a short chain length (15 repeat units) (MNXM1092362; biggM:OA51_ST)
- Core oligosaccharide lipid A (MNXM47647; biggM:colipa), C176H307N2O100P4, charge -7, SMILES CCCCCCCCCCCCCC(=O)OC(CCCCCCCCCCC)CC(=O)OC1C(NC(=O)CC(CCCCCCCCCCC)OC(=O)CCCCCCCCCCC)C(OCC2OC(OP(=O)([O-])O)C(NC(=O)CC(O)CCCCCCCCCCC)C(OC(=O)CC(O)CCCCCCCCCCC)C2O)OC(COC2(C(=O)[O-])CC(OC3(C(=O)[O-])CC(OC4(C(=O)[O-])CC(O)C(O)C(C(O)CO)O4)C(OC4OC(C)C(O)C(O)C4O)C(C(O)CO)O3)C(OC3OC(C(O)CO)C(OP(=O)([O-])O)C(OC4OC(C(O)COC5OC(C(O)CO)C(O)C(O)C5O)C(OP(=O)([O-])O)C(OC5OC(COC6OC(CO)C(O)C(O)C6O)C(O)C(OC6OC(CO)C(O)C(O)C6OC6OC(COC7OC(C(O)CO)C(O)C(O)C7O)C(O)C(O)C6O)C5O)C4O)C3O)C(C(O)CO)O2)C1OP(=O)([O-])O

The same reaction in each source database:
- BiGG: H+ + Undecaprenyl diphosphate + Extracellular lipopolysaccharide group O:51 with a short O antigen polysaccharide = Core oligosaccharide lipid A + Periplasmic O antigen group O:51 polysaccharide with a short chain length (15 repeat units)

Names: Short O-antigen polysaccharide consisting of 15 repeat units group O:51 to lipopolysaccharide ligase

Source identifiers: BiGG OA51LST
MetaNetX MNXR160006
